SLC8B1 (Homo sapiens): relations recorded in HumanCyc
These relations were computed from reaction records, so a cited paper may support only one of the underlying steps.

SLC8B1 catalyses a step that follows the step catalysed by SLC24A1; SLC8A3 [PMID 14625281, 15060069, 20018762, 24898248].
SLC8B1 catalyses a step that precedes the step catalysed by SLC24A1; SLC8A3 [PMID 20018762, 24898248].
SLC8B1 controls transport of the chemical calcium(2+) [PMID 14625281, 15060069, 20018762, 24898248]; lithium(1+) [PMID 14625281, 15060069].